Aflatoxin B1 (part 4 of 7)
Homo sapiens, Comparative Toxicogenomics Database, MeSH D016604

- LRRFIP1, LRRN3, LSG1, LSP1P4, LUZP1, LYG2, LYPD2, LYST, LZTFL1, MACROD2, MAD2L2, MAEA, MAGI1, MAGI2, MALRD1, MAMDC2, MANBA, MAOB, MAP2K1, MAP2K7, MAP3K15, MAP3K20, MAP4K1, MAPK4, MAPK8IP1, MAPK9, MAPT, MARCHF1, MARCHF4, MARK2, MATN2, MBD3, MBOAT2, MCAM, MCC, MCPH1, ME1, ME3, MECP2, MED22, MED27, MEF2C-AS1, MEGF9, MEIOC, MEIOSIN, MEOX1, MERTK, METTL8, METTL9, MEX3D, MFGE8, MFHAS1, MFN2, MGAT4A, MGAT4C, MGAT4D, MGLL, MGST2, MICAL3, MIER2, MINDY3, MIPEP, MIR2052HG, MIR3681HG, MIR4435-2HG, MIR4500HG, MIR548F3, MIR548XHG, MIR924HG, MKLN1, MKRN1, MLC1, MMAB, MMD2, MME, MMP11, MMP14, MMP15, MMS22L, MN1, MORN3, MOV10L1, MPO, MPRIP, MPST, MREG, MRM3, MSC-AS1, MTA1, MTA3, MTHFD1L, MTMR1, MTMR7, MTUS1, MUC19, MUC2, MUC5AC, MUC5B, MYBPC2, MYH11, MYL10, MYLK3, MYO16, MYO18A, MYO19, MYO1B, MYO1D, MYO3B, MYO9A, MYOZ1, N4BP3, NAA16, NAGA, NALF1, NANP, NANS, NAXD, NBAS, NBEAL2, NBPF19, NBPF9, NCALD, NCOA1, NCOR2, NDOR1, NDST4, NDUFA10, NDUFV1, NDUFV2, NECAB1, NECTIN2, NEGR1, NEK10, NELFA, NEURL1B, NFATC3, NFE2L2, NFIX, NFX1, NHSL2, NID2, NIPA1, NISCH, NKAIN1, NKAIN2, NKAIN3, NKAIN4, NLRP7, NME7, NOBOX (PMID 30157460)
- NOD2, NOTCH3, NOVA1-DT, NOX1, NOX3, NPAS2, NPHP3, NPLOC4, NR1D2, NR5A2, NRDC, NRF1, NRROS, NRXN1, NRXN3, NSUN3, NT5C2, NTM, NTRK1, NTRK3, NUDT3, NUMA1, NUP153, NUP210, NUP214, NUP62CL, NUPR2, NWD1, NXN, NXNL2, NYAP2, OAS2, OCLN, ODAD1, OLFM2, OLFM3, ONECUT2, ORC1, ORC4, OSBPL2, OSBPL6, OSBPL7, OSMR-DT, OTOA, OTOF, OVCH1, OVOL1, OXR1, P2RX7, P2RY6, P3H4, P4HA1, PACSIN1, PAFAH1B2, PALM, PAPLN, PAX3, PAX7, PBX4, PCCA, PCDH15, PCDH7, PCGF3, PCLO, PCMT1, PCNT, PCNX1, PCNX2, PCNX3, PCSK9, PDCD6, PDE4D, PDE5A, PDE6C, PDE6D, PDE6G, PDE7B, PDE8B, PDHA1, PDS5A, PDXDC2P, PDZD2, PDZRN3, PEAK1, PEPD, PER2, PES1, PFDN1, PFKP, PGAP1, PGCKA1, PHACTR3, PHC3, PHEX, PHF21B, PHF8, PHTF2, PIEZO2, PIK3C2A, PIK3CD, PIN4, PIP5K1B, PITPNB, PJVK, PKD1L1, PKD2, PKP1, PLA2G5, PLA2G6, PLB1, PLBD1-AS1, PLEK2, PLEKHM1P1, PLOD1, PLOD2, PLPPR2, PLS3, PLXNA2, PLXNC1, PMFBP1, PNKD, PNLIPRP2, PODXL, POLG2, POLR1B, POLR3A, POMP, POMT2, POU2F1, POU2F3, PP2D1, PPARD, PPFIBP1, PPIL2, PPL, PPM1B, PPM1E, PPM1L, PPP1R12A, PPP2R1A, PPP2R2C, PPP3CC, PPP5C, PRCC, PRDM10, PRDM15, PRDM6, PRIM1, PRKAG2, PRKAR1A (PMID 30157460)
- PRKAR1B, PRKCH, PRKCQ, PRKCSH, PRKCZ, PRMT8, PROSER3, PRR12, PRRC2C, PRTG, PRUNE1, PSAP, PSD, PSMA1, PSMF1, PSTPIP1, PTCH2, PTCHD1-AS, PTCSC2, PTDSS2, PTER, PTGFRN, PTGR2, PTK2B, PTP4A2, PTPA, PTPN1, PTPN6, PTPRG, PTPRM, PTPRN2, PTPRU, PTPRZ1, PUM1, NECTIN1, PWWP3B, PYGO1, QRICH2, QTGAL, R3HCC1L, RAB10, RAB22A, RAB35, RAB6C-AS1, RAB8A, RABEP1, RABGEF1P1, RABL6, RAD51B, RAI1, RAI14, RAI2, RALB, RALGPS1, RANBP17, RANBP2, RANGAP1, RAPGEF1, RAPGEF3, RAPGEF4, RARA, RARB, RARRES1, RASAL1, RASAL3, RASGEF1A, RASSF4, RB1, RBM10, RBM15-AS1, RBM19, RBM20, RBM46, RBMS3, RCC1L, RCL1, RCN3, RD3, REEP2, RELT, RERE, RFK, RFX8, RGMA, RGS12, RGS18, RGS19, RHBDL2, RHOBTB3, RHPN2, RIIAD1, RIMBP2, RIMS1, RIN2, RIPOR2, RIPOR3, RNF123, RNF170, RNF180, RNF220, RNF43, RNF8, ROBO2, ROBO3, RORB, ROS1, RPN2, RPS10, RRP7A, RTEL1, RTN4R, RTN4RL1, RUFY2, RUNDC3A, RUNX1, RUNX2, RYK, RYR2, S100A11, S100A8, S100P, SALL4, SAP30BP, SARDH, SATB2, SAXO1, SBNO2, SCNN1B, SCTR, SDCBP2-AS1, SDHA, SDS, SEC14L2, SEC24C, SEMA3E, SEMA6C, SEMA7A, SENP5, SEPTIN10, SERGEF, SERINC5, SERPINB9, SERPINF1, SETD1B, SFMBT2, SFSWAP, SFXN1, SGCG, SGSM3, SGTA (PMID 30157460)
- SH2D4B, SH3BGRL2, SH3BP4, SH3PXD2A, SH3RF3, SHANK3, SHB, SHE, SHISA4, SHISAL1, SHISAL2A, SHQ1, SHROOM2, SHROOM3, SIDT1, SIK3, SIPA1, SIPA1L3, MTREX, SLC12A3, SLC13A5, SLC15A2, SLC16A10, SLC16A14, SLC16A7, SLC17A7, SLC17A9, SLC18A2, SLC19A1, SLC1A1, SLC20A2, SLC22A13, SLC23A2, SLC25A37, SLC25A43, SLC27A1, SLC27A5, SLC29A3, SLC2A1, SLC2A7, SLC30A8, SLC35F3, SLC36A2, SLC38A10, SLC39A11, SLC66A1LP, SLC67A1, SLC6A13, SLC6A2, SLC6A6, SLC6A9, SLC7A1, SLC7A9, SLC9A1, SLC9A9, SLC9B2, SLC9C1, SLCO4C1, SLCO6A1, SLIT1, SLIT3, SLMAP, SLTM, SLX9, SMAD5, SMAD7, SMAD9, SMARCA1, SMARCA2, SMARCA4, SMCO4, SMG6, SMOC2, SMURF1, SMYD3, SNAP47, SNAPC3, SNCAIP, SND1, SNED1, SNRNP48, SNX10, SNX4, SNX8, SOD2, SOHLH2, SORBS2, SORCS3, SOS1, SOX13, SOX9-AS1, SP2-AS1, SPAG1, SPAG16, SPART, SPATA16, SPATA31C2, SPATA31J1, SPEF1, SPIB, SPIN1, SPIRE2, SPNS1, SPNS2, SPPL2A, SPTBN1, SPTBN2, SPTBN5, SRCAP, SRCIN1, SRGAP3, SRL, SRXN1, SS18L1, SSC5D, SSH1, SSH2, SSPOP, SSR4, SSX9P, ST3GAL4, ST6GALNAC1, ST8SIA6, STARD9, STIMATE, STK11IP, STK17B, STK3, STK32C, STK33, STK39, STOX2, STPG4, STRN4, STX2, STX6, STX8, STXBP5, STXBP5L, SUGCT, SULF2, SULT1A1, SULT1C4, SUSD1, SUSD4, SUSD6, SUZ12P1, SYCP2L, SYN3, SYNE2 (PMID 30157460)
- SYNJ2, SYNPR, SYT13, SYT14, SYT7, SYTL1, TADA1, TAFA5, TASP1, TBC1D10B, TBC1D14, TBC1D22A, TBC1D4, TBC1D9B, TBCE, TBX20, TBX5, TCEA1, TCERG1, TCF21, TCF7L1, TCN1, TDRD10, TEK, TEKT5, TENM2, TENM3, TENT5D, TERT, TEX26-AS1, TGFBRAP1, TGM3, TH, THAP4, THEMIS2, THOP1, TIMP1, TIMP2, TINAG, TLE1, TLE3, TLE4, TLN2, TMBIM7P, TMCC2, TMEM114, TMEM117, TMEM119, TMEM120A, TMEM14B, TMEM150C, TMEM156, TMEM161A, TMEM175, TMEM200C, TMEM250, TMEM26, TMEM267, TMEM44, TMEM62, TMEM72-AS1, TMEM94, TMEM98, TNFSF14, TNIK, TNNT2, TNRC6B, TNS1, TNS3, TOGARAM1, TOGARAM2, TOP6BL, TOR1AIP1, TOX, TOX2, TP53BP1, TPCN1, TPK1, TPPP, TPRN, TPTE2P5, TRA2B, IFT54, TRANK1, TRAP1, TRAPPC12, TRDN, TRERF1, TRHDE, TRIM29, TRIM44, TRIM55, TRIM6, TRIM62, TRIM8, TRNT1, TRPM1, TRPM3, TRPM4, TRPM8, TRPV1, TSC22D1, TSC22D3, TSHR, TSHZ2, TSNARE1, TSPAN11, TSPAN33, TSPEAR, TTC21B, TTC28, TTC39A, TTLL8, TTYH3, TULP4, TVP23C, TXNRD2, TYW1, TYW1B, UBALD1, UBE2D2, UBE2Q2P1, UBE2R2, UBQLN4, UBR2, UBXN2A, UCHL1-DT, ULK1, UMAD1, UNC13A, UPB1, USF3, USP12-AS1, USP13, USP15, USP2-AS1, USP32, USP45, USP7, UTRN, UTY, UVRAG, UVSSA, VAV3, VAV3-AS1, VCAN, VCP, VGLL4, VIPR1, VIPR2 (PMID 30157460)
- VIRMA, VMP1, VPS35L, VPS53, VPS8, VRK3, VSTM5, VWA2, VWA3B, VWC2L, WARS2, WASF2, WASHC2C, WBP2NL, GALNT17, WDFY1, WDFY3, WDR19, WDR25, WDR38, WDR4, WDR44, WDR45, WDR49, WDR70, WDR86, WFS1, WIPF3, WIPI1, WNT7B, WSCD1, WWC1, XACT, XKR6, XPNPEP2, XXYLT1, YES1, YIPF7, YTHDF3, ZAN, ZBED3-AS1, ZBTB20, ZBTB44, ZBTB7A, ZBTB7C, ZBTB8A, ZC3H7B, ZCWPW2, ZFAT, ZFPM1, ZFPM2, ZFX, ZGRF1, ZMIZ1, ZMIZ1-AS1, ZNF177, ZNF236-DT, ZNF254, ZNF320, ZNF337-AS1, ZNF347, ZNF37BP, ZNF407, ZNF417, ZNF43, ZNF487, ZNF519, ZNF521, ZNF536, ZNF566, ZNF571-AS1, ZNF577, ZNF600, ZNF609, ZNF611, ZNF619, ZNF695, ZNF700, ZNF718, ZNF746, ZNF75D, ZNF804A, ZNF83, ZNRF3, ZRANB2-AS1, ZSCAN5A, ZYG11B, ZZEF1, ZZZ3 (PMID 30157460)

Aflatoxin B1 affects the expression of protein:
- A1CF, ABAT, ABCA1, ABCA12, ABCA8, ABCB4, ABCC2, ABCC6, ABCD2, ABCG2, ABCG5, ABCG8, ABRACL, ABTB3, ACAA1, ACACA, ACACB, ACAD11, ACBD4, ACKR3, ACMSD, ACOT4, ACOX2, ACSL5, ACSM3, ACSM5, ACSS2, ACTA2, ACVR1C, ACY1, ACYP1, ADAMTS17, ADAMTS3, ADGRE1, ADGRE5, ADGRG1, ADH1B, ADH1C, ADH4, ADH6, ADHFE1, ADK, ADM, ADORA2B, ADRB2, AEN, AFM, AGAP1, AGMAT, AGPAT2, AGT, AGTR1, AGTRAP, AGXT, AGXT2, AHNAK2, AHR, AHSG, AIG1, AJUBA, AKAP12, AKR1B1, AKR1C4, AKR1C6P, AKR1D1, AKR7A3, ALAD, ALDH1L1, ALDH3A1, ALDH4A1, ALDH5A1, ALDH6A1, ALDH8A1, ALDOB, ALPL, AMBP, AMD1, AMZ2P1, ANG, ANGPT1, ANGPTL3, ANKRA2, ANKRD1, ANKS4B, ANLN, ANXA1, ANXA10, ANXA3, ANXA9, AOC1, APBB1IP, APCS, APLP1, APOA1, APOA2, APOA5, APOB, APOBEC3G, APOC1, APOC3, APOE, APOH, AQP11, AQP3, AQP9, AR, ARAP2, ARG1, ARG2, ARHGAP42, ARHGEF3, ARHGEF9, ARL14, ARL15, ARMCX1, ARRDC4, ARSL, ART4, AS3MT, ASB9, ASCC3, ASF1B, ASGR1, ASGR2, ASL, ASNS, ASPA, ASPHD2, ASPM, ASTN2, ATF3, ATG10, ATG16L2, ATL1, ATP1A2, ATP6V0E2, ATP7B, ATP8B1, ATXN1, ATXN7L1, AURKA, AURKB, AZGP1, B3GNT5, BAAT, BAMBI, BARD1, BAX, BAZ1A, BBOX1 (PMID 20106945)
- BBS7, BBS9, BCAS3, BCAT1, BDH1, BEX5, BHMT2, BICC1, BIK, BIRC3, BIRC5, BLNK, BLOC1S2, BORA, BPHL, BRCA2, BTBD10, BTD, BTG2, BTG3, BTN3A3, BUB1, BUB1B, BYSL, C11orf52, C19orf12, C1orf226, C1S, C2, C20orf204, C21orf91, C3orf52, C4BPA, C4BPB, C5, C5orf34, C6, C8A, C8B, C8G, CA2, CA5A, CABYR, CADM2, CADPS2, CALN1, CAMSAP3, CAPN2, CAPN3, CARD16, CARD6, CARF, CASK, CASP1, CAT, CAVIN2, CBFB, CBLB, CBLL1, CCDC170, CCDC198, CCDC68, CCDC90B, CCDC91, CCL15, CCL20, CCN1, CCNA2, CCNB1, CCND1, CCNE2, CCNG2, CCP110, CD109, CD3D, CD44, CD59, CD70, CD9, CDC20, CDC25B, CDC42EP3, CDC6, CDC7, CDCA2, CDCA4, CDCA5, CDCA7, CDCA7L, CDH1, CDH10, CDH12, CDIP1, CDK1, CDK14, CDKAL1, CDKN1A, CDKN2B, CDKN3, CDO1, CDR2L, CEACAM1, CEBPA, CEL, CENPA, CENPE, CENPF, CENPH, CENPI, CENPK, CENPL, CENPM, CENPQ, CENPU, CENPW, CEP120, CEP290, CEP55, CEP76, CES2, CFAP70, CFB, CFHR2, CGN, CGNL1, CHEK1, CHN2, CHORDC1, CHRM3, CHRNA5, CHST13, CHST9, CIDEB, CIT, CITED4, CKAP2, CKAP2L, CKS2, CLDN14, CLIC1, CLIC2, CLMN, CLMP, CLRN3, CLTRN, CLYBL, CMBL, CMSS1, CMTM8, CMTR2 (PMID 20106945)
- CNGA1, COBL, COL12A1, COL18A1, COL4A2, COL5A2, COMMD10, COMMD8, COXFA4L3, CPB2, CPD, CPEB3, CPN2, CPPED1, CPQ, CPS1, CREB3L3, CRIP2, CRISPLD1, CRYAB, CRYL1, CRYZ, CSTA, CTH, CTHRC1, CTTNBP2NL, CUX2, CX3CL1, CXCL10, CXCL8, CYFIP2, CYGB, CYP1A1, CYP1B1, CYP24A1, CYP2A6, CYP2A7, CYP2B6, CYP2B7P, CYP2C18, CYP2C19, CYP2C8, CYP2C9, CYP2E1, CYP39A1, CYP3A4, CYP3A43, CYP3A5, CYP3A7, CYP4F12, CYP4F2, CYP4V2, CYP4X1, CYP7A1, CYP8B1, DACH2, DACT1, DAO, DBF4, DBNDD1, DCAF11, DCK, DCLK1, DCN, DCP1B, DCUN1D3, DCXR, DDB2, DDC, DDIAS, DDIT4, DDR1, DDT, DEK, DENND1B, DENND2D, DEPDC1, DEPDC1B, DEPTOR, DGAT1, DGAT2, DGKA, DHCR7, DHRS2, DHRS3, DHTKD1, DIAPH2, DIAPH3, DIO1, DIP2C, DIRAS3, DKK1, DKK2, DLGAP5, DMGDH, DNAAF10, DNAJB2, DNAJB4, DNAJB9, DNAJC10, DNER, DOCK4, DONSON, DPYD, DPYS, DPYSL4, DRAM1, DSCC1, DSE, DSEL, DTL, DUOX2, DUSP10, DUSP11, DUSP14, DUSP5, DUSP6, DUSP9, DYM, E2F7, E2F8, EBP, ECHDC2, ECHDC3, ECHS1, ECM2, ECT2, EDN1, EEFSEC, EEIG2, EFCAB11, EGF, EGLN3, EGR1, EGR2, EHHADH, EID2B, EID3, EIF2AK4, EIPR1, ELMO1, EMP1, EMP3, ENC1, ENOSF1, ENOX1, ENPP2, ENPP3, ENTPD5, EOGT (PMID 20106945)
- EPB41L4B, EPHA2, EPHX2, EPS8L3, ERAP2, ERBB3, ERCC6L, EREG, ERP27, ESPN, ESRP2, ESRRG, ETFB, ETFDH, ETNK2, ETNPPL, EVA1A, EVL, EXO1, EXOC4, EZH2, F10, F11, F12, F13B, F2, F3, F5, F9, FABP1, FABP4, FADS3, FAF1, FAH, FAHD2A, FAM111A, FAM133A, FAM43A, FAM89A, FANCG, FANCI, FARS2, FAS, FBLN7, FBN2, FBXL17, FBXO22, FBXO5, FBXO6, FBXW7, FCGBP, FCGRT, FDPS, FDXR, FEN1, FETUB, FGA, FGF13, FGFR4, FGGY, FGL1, FHIT, FHL2, FIGNL1, FLRT3, FMO5, FOS, FOSL1, FOXF1, FOXM1, FOXQ1, FRAS1, FREM2, FRMD6, FRY, FTO, FUOM, FXYD2, FXYD5, FYB2, FYN, FZD3, FZD6, FZD7, G0S2, G6PC1, GALK1, GALM, GALNT7, GAREM1, GARS1, GAS2, GASK1B, GATA6, GATM, GBA3, GBP1, GBP2, GC, GCDH, GCHFR, GCKR, GDF15, GEM, GGT5, GHR, GINS1, GINS2, GINS4, GJA1, GJB1, GJB2, GLA, GLDC, GLIPR1, GLIPR2, GLIS2, GLS2, GLTPD2, GLUD1, GLYAT, GLYATL1, GLYCTK, GMDS, GNG11, GNG12, GNMT, GOLGA8A, GORAB, GPC6, GPD1, GPD2, GPHN, GPM6B, GPR160, GPR87, GPR88, GPRC5B, GPSM2, GPT, GPX2, GRAMD2B, GRB14, GRHPR, GRINA, GRK5, GRTP1, GSDME, GSN, GSTA1 (PMID 20106945)
- GSTK1, GSTM4, GSTZ1, GULP1, GYS2, H1-2, H1-6, H2AC11, H2AZ1, H2BC10, H2BC8, H3C2, H3C4, H4C3, HAAO, HABP2, HACL1, HADH, HAGH, HAO1, HAO2, HAUS3, HBEGF, HCP5, HDHD3, HEG1, HELLS, HES4, HES6, HGD, HHAT, HIF1A, HJURP, HJV, HLF, HMGB2, HMGCS1, HMGCS2, HMMR, HNF4A, HNF4G, HOMER2, HOPX, HOXC6, HPD, HPGD, HPN, HPR, HPSE, HPX, HRAS, HRG, HSD11B1, HSD17B2, HSD17B3, HSD17B6, HSPA13, HSPA4L, HSPB8, HTR2C, HYAL1, ICAM1, ICAM4, ID1, ID3, IDI1, IDNK, IER2, IER3, IER5, IFI16, IFI27, IFITM2, IFNGR1, IGDCC4, IGF1, IGFBP1, IGFBP2, IGFBP3, IGFBP4, IGFBP7, IKBIP, IL12A, IL15, IL18, IL18R1, IL22RA1, IL32, IL6R, IL6ST, IL7, IMMP2L, INHBB, INHBE, INPP1, INPP5A, INSIG1, INSR, INTS2, INTU, IP6K3, IQGAP1, IQGAP2, IRAG2, IRF2BPL, IRF7, ISCU, ISG15, ISG20, ISL1, ISYNA1, ITGA2, ITGA3, ITGAV, ITIH1, ITIH4, ITPR1, IVD, JAG1, JAZF1, JCAD, JDP2, JMY, JUN, JUNB, KCNJ16, KCNK5, KCNV1, KDELR3, KDM4C, KHK, KIF11, KIF13B, KIF14, KIF18A, KIF20A, KIF20B, KIF23, KIF2A, KIF2C, KIF4A, KITLG, KLC4, KLF11, KLF5, KLF6, KLHL4, KLKB1, KNG1, KPNA2 (PMID 20106945)
- KRT15, KRT23, L3MBTL4, LACC1, LAMP3, LAPTM5, LARGE1, LCN15, LDB2, LDHB, LDHD, LDLR, LDLRAD4, LEAP2, LGALS1, LHPP, LHX8, LIF, LIG1, LILRB1, LIMK2, LINC00261, LIPG, LMBRD2, LNPEP, LOX, LPAR6, LPCAT1, LPCAT3, LPP, LRBA, LRCH2, LRMDA, LRP10, LRP11, LRP12, LRP8, LRRC1, LRRC31, LRRC37A3, LRRC8E, LSS, LUM, LUZP4, LY96, LYSMD4, MACF1, MACROD1, MACROD2, MAD1L1, MAD2L1, MAFF, MAGI3, MAN1C1, MAP2K6, MAP3K13, MAP3K5, MAP3K8, MAP7, MAPT, MARCKS, MARCKSL1, MASTL, MAT1A, MATN2, MBL2, MCM10, MCM2, MCOLN3, MDFIC, MDM2, MELK, METRNL, MFSD2A, MFSD6, MGMT, MIA2, MICALL1, MICALL2, MICB, MIGA1, MIS18A, MIS18BP1, MIXL1, MKI67, MLXIPL, MMAB, MMD, MMP10, MMP3, MMP7, MND1, MNS1, MOGAT1, MORC4, MOSPD1, MPND, MPP7, MPST, MR1, MREG, MSANTD3, MSH2, MSRA, MSRB1, MST1, MSX1, MT1G, MT1X, MTCH2, MTHFD2, MTHFD2L, MTMR4, MTTP, MTUS1, MVD, MVK, MYADM, MYBL1, MYC, MYH14, MYLK, MYOF, MZT1, N4BP2, NABP1, NANOS1, NAP1L3, NAP1L5, NAPRT, NAT8, NBEA, NCALD, NCAPG, NCAPG2, NCAPH, NCEH1, NCF2, NCKAP5, NCOA2, NCOA7, NDC80, NDE1, NECTIN4, NEDD1, NEIL3, NEK2, NEMP1, NFIA, NFKBIE (PMID 20106945)
- NGEF, NIPSNAP1, NMB, NME1, NME7, NMU, NPTX2, NPY1R, NQO2, NR0B2, NR1H3, NR1H4, NR1I2, NR1I3, NR2F6, NR3C2, NR4A2, NR5A2, NRBP2, NRP1, NRTN, NSDHL, NTN4, NTPCR, NUBPL, NUDT1, NUF2, NUP62CL, NUSAP1, OAF, OCEL1, OGDHL, OIP5, OPLAH, ORC6, ORMDL2, ORMDL3, OSMR, OSR1, OSR2, OSTM1, OTC, OTUD3, P4HA1, PABIR2, PABPC1L, PAFAH2, PAH, PALLD, PALM2AKAP2, PAN2, PANX1, PAPSS1, PAQR9, PARPBP, PATJ, PBK, PBLD, PBX1, PCCA, PCCB, PCDH7, PCDHB10, PCDHB14, PCDHB15, PCDHB6, PCK1, PCK2, PCLAF, PCNA, PCSK6, PCSK9, PCYOX1, PCYT2, PDE4C, PDE8B, PDE9A, PDP2, PDSS2, PDXP, PEBP1, PECR, PEMT, PEPD, PFKFB1, PFKP, PGAP1, PGLYRP2, PHGDH, PHLDA1, PHLDA2, PHLDA3, PHLPP1, PHYHD1, PI4K2B, PID1, PIDD1, PIEZO2, PIK3AP1, PIK3C2G, PIK3R6, PIP4P2, PIPOX, PIR, PITPNC1, PKIG, PKLR, PKP4, PLA1A, PLA2G12B, PLAAT4, PLAC8, PLCB1, PLCG2, PLCL1, PLCL2, PLG, PLK2, PLK3, PLLP, PLP1, PLP2, PLTP, PLXNB2, PLXNC1, PMAIP1, PNMA1, PNP, PNPLA3, PNPO, PODXL, POLA1, POLD3, POLH, PON1, PON3, POR, POSTN, PPARA, PPARGC1A, PPDPFL, PPM1D, PPM1H, PPP1R14C, PPP1R16A, PPP1R18, PPP1R1A, PPP1R3B, PPP1R3C, PPRC1 (PMID 20106945)
- PRAMEF11, PRAP1, PRC1, PRICKLE1, PRKAG2, PRKCZ, PRKX, PRLH, PROC, PROCR, PRODH2, PRORP, PROX1, PRRG1, PRSS23, PRXL2A, PRXL2B, PSAT1, PSMB9, PSRC1, PSTPIP2, PTBP3, PTCHD4, PTMS, PTN, PTPN18, PTPRD, PTPRK, PTPRM, PTPRN2, PTTG1, PTTG3P, PTX3, PUS1, PUS10, PXMP2, QPRT, R3HDM2, RAB17, RAB26, RAB3B, RAB3C, RABGAP1L, RACGAP1, RAD51AP1, RAD54B, RAD54L, RALGPS1, RANBP10, RAP2B, RAPGEF4, RASD1, RBKS, RBM24, RBP1, RBP4, RBP5, RBPMS2, RCBTB1, RCC2, RDH16, RECK, RECQL, REEP1, REEP4, REEP6, RETSAT, RFC4, RGCC, RGN, RGS2, RGS20, RHBDF2, RHOB, RHOC, RIDA, RIPPLY3, RMI2, RNASEH2A, RND1, RND3, RNF125, RNF145, RNF43, RNGTT, RORA, RORB, RORC, RPGRIP1L, RRAD, RRM1, RRM2, RRM2B, RSRC1, RUNDC3B, S100A10, S100A11, S100A13, S100A2, S100A6, S100A8, S1PR1, SAA4, SAC3D1, SACS, SAMD5, SAMD9, SAMD9L, SAP30, SARDH, SASS6, SATB2, SBF2, SC5D, SCAPER, SCARB1, SCARNA17, SCCPDH, SCD, SCFD2, SCGB1D2, SCGB2A1, SCGN, SCN1A, SCN3B, SCNN1A, SCP2, SDC1, SDR16C5, SDS, SDSL, SEC14L1, SEL1L3, SELENBP1, SELENOO, SELENOW, SEMA3C, SEMA3F, SEMA4G, SERPINA10, SERPINA4, SERPINA5, SERPINA6, SERPINA7, SERPINB2, SERPINC1, SERPIND1, SERPINE1, SERPINE2, SERPINF1 (PMID 20106945)
- SERPINF2, SERTAD1, SESN1, SESN2, SESN3, SFN, SFT2D1, SFXN2, SGK1, SGK2, SGK3, SGO2, SH3BGRL3, SH3BP5, SH3GL2, SH3PXD2A, SHANK2, SHC1, SHCBP1, SHMT1, SHMT2, SIGIRR, SKA1, SLC10A1, SLC10A3, SLC15A1, SLC16A10, SLC16A2, SLC17A2, SLC17A4, SLC1A1, SLC22A1, SLC22A3, SLC22A4, SLC22A7, SLC22A9, SLC23A1, SLC25A1, SLC25A10, SLC25A13, SLC25A21, SLC25A33, SLC25A36, SLC25A45, SLC26A2, SLC26A3, SLC26A6, SLC27A2, SLC27A3, SLC27A5, SLC27A6, SLC28A1, SLC29A1, SLC2A2, SLC2A9, SLC30A10, SLC31A1, SLC33A2, SLC35D2, SLC35E2A, SLC35E3, SLC37A4, SLC38A11, SLC38A3, SLC38A4, SLC39A1, SLC39A10, SLC39A11, SLC39A5, SLC39A6, SLC40A1, SLC43A1, SLC44A5, SLC47A1, SLC48A1, SLC5A9, SLC66A3, SLC6A1, SLC6A12, SLC6A6, SLC7A11, SLC7A6, SLC7A9, SLCO1B1, SLCO1B3, SLCO2B1, SLCO4C1, SLF1, SLFN5, SLIT2, SMC2, SMC4, SMIM14, SMOC1, SMPDL3A, SMPX, SMTN, SMYD3, SNAI2, SNAPC1, SNHG9, SNORA17B, SNORA61, SNORA64, SNTB1, SNX16, SNX29, SOAT1, SOCS2, SOHLH2, SORBS2, SORL1, SOWAHA, SOX4, SPA17, SPAG1, SPAG5, SPARCL1, SPATA18, SPC25, SPDL1, SPDYE1, SPIN4, SPINK1, SPP2, SPRED1, SPRED2, SPRY1, SPRYD4, SPTLC3, SRD5A2, SREBF1, SRGN, SRPX, SRPX2, SRXN1, ST3GAL5, ST6GAL1, STAG1, STARD10, STAT1, STBD1, STC2, STEAP1, STEAP2, STIL, STING1, STK17A, STMN1, STOM (PMID 20106945)
- STX6, STX8, STXBP3, SUCLG2, SULF2, SULT1C2, SULT1C4, SULT2A1, SUMO4, SUPT3H, SUSD3, SYNC, SYNGR3, SYT1, SYT9, SYTL1, TAC1, TACC3, TAF1A, TANC2, TAP1, TAT, TAX1BP3, TBC1D22A, TBC1D31, TBCD, TBL1X, TBPL1, TCEAL2, TCF19, TCIM, TCP11L1, TDO2, TDRD6, TENT5A, TENT5C, TES, TEX9, TF, TFPI2, TGFB1I1, THAP10, THBS1, THNSL2, THRB, THRSP, TICAM1, TIGAR, TIMP1, TIMP2, TK1, TLCD3A, TLE4, TLNRD1, TLR1, TLR3, TM4SF1, TM4SF4, TM6SF2, TM7SF2, TM7SF3, TMA16, TMC7, TMEM107, TMEM116, TMEM117, TMEM120A, TMEM135, TMEM163, TMEM176A, TMEM176B, TMEM178A, TMEM185B, TMEM231, TMEM243, TMEM256, CDC50A, TMEM37, TMEM74, TMEM86B, TMPRSS2, TMSB10, TMSB15A, TMTC1, TMX3, TNFAIP3, TNFAIP8, TNFRSF10A, TNFSF4, TNFSF9, TNIK, TOP2A, TP53, TP53I3, TP53INP1, TP53INP2, TPBG, TPK1, TPX2, TRAPPC9, TREM2, TRHDE, TRIAP1, TRIB1, TRIM22, TRIM38, TRIM47, TRIM6, TRIP10, TRIP13, TRIP6, TSKU, TSLP, TSPAN33, TTC32, TTC38, TTC39C, TTC7B, TTF2, TTK, TTPA, TTR, TUBA1A, TUBA4A, TUBA4B, TUBB6, TUBE1, TUFT1, TWIST1, TWSG1, TXN, TXNIP, TYMS, TYMSOS, TYRP1, TYW1, UBASH3B, UBD, UBE2Q2, UBE2T, UGT2B4, UGT8, UPB1, UPF3B, UPK3A, UPP1, USP2, USP30, USP43, VCAN (PMID 20106945)
- VGLL3, VRK1, VSNL1, VTN, VWCE, WDHD1, WDR43, WDR47, WDR7, WNK3, WWOX, XDH, XPC, XPOT, XRCC4, YBX3, ZBED3, ZBTB10, ZBTB34, ZBTB41, ZC3H3, ZFP69B, ZHX2, ZIC2, ZMAT3, ZNF114, ZNF267, ZNF273, ZNF280A, ZNF280C, ZNF415, ZNF442, ZNF567, ZNF600, ZNF614, ZNF652, ZNF681, ZNF79, ZNF84, ZNFX1, ZRANB3, ZSCAN4, ZWILCH, ZWINT, ZYX (PMID 20106945)

Aflatoxin B1 results in decreased methylation of intron:
- A2ML1, AAMDC, ABAT, ABCA8, ABCB7, ABCC11, ABCC12, ABCC4, ABCG1, ABI1, ABTB3, ACLY, ACOT11, ACOX3, ADAD1, ADAM19, ADAM23, ADAMTS13, ADAMTS14, ADAMTS15, ADAMTS17, ADCY1, ADCY3, ADCY7, ADCY9, ADD1, ADGB, ADGRD1, ADGRG2, AFAP1, AFF3, AGBL3, AGBL4, AGMO, AGO4, AGTRAP, AHNAK, AIFM1, AIPL1, AKAP12, AKNA, AKR1D1, AKT1, ALDH1L1, ALDH1L2, ALDH3B2, ALK, ALLC, ALPL, ALX4, AMZ1, ANKAR, ANKRD11, ANKRD26, ANKRD66, ANKS1B, ANO1, ANO3, ANO7, ANO9, ANP32E, ANXA4, AP2A2, APBA1, APBB2, APOBEC1, ARC, ARFGEF3, ARHGAP39, ARHGEF26-AS1, ARID1A, ARID1B, ARMC8, ARMC9, ARPP21, ASB2, ASB9, ASIC2, ATG101, ATP11A, ATP2B2, ATP2C2, ATP6V0D2, ATP8B3, ATRN, ATRX, B4GALNT3, BBOX1-AS1, BBX, BCAR1, BCAT1, BCL2, BCYRN1, BEGAIN, BGN, BIN2, BIRC6, BLACAT1, BLOC1S2, BPI, BPIFA2, BRD8, BRI3, BSN, BSX, BTG4, C12orf42, IL40, C1QTNF6, C2CD2, C2CD3, C2orf76, FAM194C, CA5BP1, CAB39, CABIN1, CACNA1D, CACNA1I, CACNA1S, CACNB1, CALHM1, CAMK2A, CAMK2B, CAND1.11, CAPN12, CAPN2, CAPSL, CARD11, CARS2, CASKIN1, CASP16P, CASS4, CATSPERZ, CAVIN1, CBLB, CBX1, CCDC136, CCDC171, CCDC174, CCDC197, CCDC85C, CCNY, CCR8, CD22, CD244, CD300C, CD38, CD3E, CD8B, CDA (PMID 30157460)
- CDC14B, CDH11, CDH20, CDK9, CDYL2, CECR7, CELF2, CELSR1, CEP104, CEP120, CEP89, CFAP58, CFAP97, CFAP99, CHFR, CHIC1, CHN2, CIDEA, CIITA, CIMIP2B, CIZ1, CLN6, CLYBL, CNPY3-GNMT, COBL, COG4, COL13A1, COL25A1, COL4A2, COL4A6, COL9A3, COX10, CPQ, CPSF3, CPT1C, CRAT37, CREBBP, CREBL2, CRELD1, CRTAC1, CRYBB2, CSGALNACT1, CSMD2, CSN1S1, CSNK1D, CTPS2, CTSF, CTTNBP2, CXCL12, CXCL17, CXXC4-AS1, CYBRD1, CYP46A1, DAB1, DAPK2, DBN1, DCAKD, DCDC1, DCST2, DCTN4, DDX11, DENND5A, DGCR2, DGLUCY, DHRS3, DHX30, DHX34, DHX57, DIPK1C, DIPK2B, DIRAS2, DLG2, DLGAP1, DLGAP1-AS4, DLGAP3, DNAAF9, DNAI2, DNAI7, DNAJA3, DNER, DNMBP, DOCK6, DOK6, DPH6, DPH7, DPP3, DPP8, DPY19L3, DPYSL3, DPYSL4, DSCAM, DUSP18, DUSP22, DYNC1I1, DYNC2I2, DYRK1B, EBF1, EDA2R, EDDM13, EDEM2, EEF1AKMT1, EEF2K, EGFEM1P, EGFL7, EGR1, EIF1B-AS1, EIPR1, ELAPOR1, ELFN2, ELL, EMILIN2, ENPP3, ENPP6, EP400P1, EPHA6, ERBB4, ERGIC1, ERV3-1-ZNF117, ESCO1, ESPNP, EVC, EYA2, F8, FABP12, FAM120C, FAM13A, FAM167A, FAM169BP, FAM171A1, FAM20A, MIMS1, FAM3A, FAM53A, RIPOR2, FANCC, FANCD2, FANK1, FARSA, FAT3, FBXL14, FBXL16, FBXL20, FBXL4, FBXL9P, FBXO15, FBXO17, FBXW8, FGF13, FGF8, FHIT (PMID 30157460)
- FIBCD1, FLT3, FLT4, FOXJ3, FOXN4, FOXO3, FOXO6, FRMD4B, FRMPD2, FSTL4, GABRE, GALNS, GALNTL6, GAS1RR, GATD3, GBA3, GCGR, GDA, GFRA3, GGT5, GGT7, GIT1, GK, GLI3, GLIS2, GLRA3, GLYCTK, GMEB2, GNA11, GPR108, GPR132, GPR149, GPR155, GPR158, GPRIN3, GRIK5, GRIN2D, GRIPAP1, GRK2, GRK5, GSAP, GUCA1C, HAND2-AS1, HAVCR2, HCN2, HCN4, HEATR4, HEATR5B, HELLS, HERC1, HHAT, HIF1AN, HIGD1A, HK1, HLF, NSG2, HNRNPUL1, HPS1, HPSE, HS3ST6, HSF1, HSPA12A, HTT, IDI2, IFI30, IGF2, IGSF21, IL20RA, IL21R, IL6ST, ILF3, INAVA, INPP4A, INPPL1, IQGAP2, IQSEC2, IRAG1-AS1, ISM1, ITGA3, ITGA6, ITGA7, ITGA9, ITGAD, ITGBL1, ITIH1, ITPKB, ITPR1, IZUMO2, JADE2, JHY, KCNC1, KCNH2, KCNH3, KCNIP1, KCNJ3, KCNJ4, KCNK3, KCNN1, KCNQ1-AS1, KCNQ4, KCTD15, KCTD5, KDM5C, KIAA0232, KIAA0319, KIAA0513, KIF19, KIF25, KIRREL1, KPNA1, KPNA6, KRABD4, KSR2, LAMC1, LARGE-AS1, LATS2, LCMT1, LCT, LDB2, LGALS8, LGALS9, LGI2, LHFPL5, LHFPL7, LHX1-DT, LHX2, LIMS2, LINC00237, LINC00466, LINC00469, LINC00842, LINC01039, LINC01104, LINC01152, LINC01231, LINC01317, LINC01411, LINC01484, LINC01508, LINC01525, LINC01531, LINC01563, LINC01586, LINC01599, LINC01615, LINC01707, LINC01762, LINC01842, LINC02092, LINC02098 (PMID 30157460)
- LINC02107, LINC02133, LINC02177, LINC02212, LINC02227, LINC02245, LINC02288, LINC02292, LINC02337, LINC02351, LINC02363, LINC02378, LINC02389, LINC02424, LINC02450, LINC02538, LINC02613, LINC02691, LMNA, LRRC52-AS1, LRRC7, LSAMP, LSM14A, LSM4, LSS, LTBP1, LTBP2, LTF, LY6G6E, LY86-AS1, LYRM4-AS1, MAGEC3, MAGED1, MAML3, MAN1C1, MAP2K2, MAP3K21, MAP3K8, MAP4K2, MAP4K3, MAPK12, MAPT-AS1, MARF1, MARK4, MBOAT7, MCF2L, MCHR2, MCOLN2, MCU, MDGA1, MEG8, METTL16, MFSD2A, MGAT3, MGMT, MGRN1, MICU1, MID1, MINDY4, MIR100HG, MIR1-1HG, MIR3663HG, MIR548H2, MIR646HG, MIR9-1HG, MKRN2, MLLT1, MLXIP, MMP17, MOG, MOK, MORC1, MORN1, MRPL33, MRPS35, MS4A18, MS4A4A, MSI2, MSRA, MST1R, MTCL2, MTF1, MVB12B, MXRA7, MYCNUT, MYL2, MYO15A, MYO1F, MYO7B, MYOF, MYRF, MYRIP, MYT1, N4BP1, N4BP2L2, NAALADL2, NACC2, NALCN, ASPNAT, NAV3, NCKAP5, NCOA3, NCSTN, NDST1-AS1, NDUFA6-DT, NDUFS1, NDUFS7, NEDD4L, NELL1, NETO1, NEURL3, NFAM1, NFASC, NFATC2, NFKBIB, NFKBID, NGEF, NINL, NIPAL1, NKD1, NLN, NLRP8, NOL9, NPC1, NPHP3-AS1, NPHP4, NPHS2, NPTN, NR1H2, NR2F2-AS1, NR5A1, NRAP, NRG2, NT5C1A, NTSR1, NUP98, OIP5, ONECUT1, ONECUT3, OPRL1, OSBP2, OSBPL10, OSBPL11, OSCP1, OTX2-AS1, P3H1, P3H3, PAAF1, PACS2, PAG1 (PMID 30157460)
- PAK5, PALD1, TENT4B, PAPPA, PARD3, PARD3B, PARN, PARVB, PATJ, PDE1B, PDE1C, PDE9A, PDGFRL, PDXDC1, PDXK, PEBP4, PEMT, PGLS, PGPEP1, PHC1, PHF14, PHF6, PHLDB1, PID1, PIEZO1, PIK3R5, PIP5K1C, PITPNC1, PITPNM2, PITX1-AS1, PJA2, PLA2G4C, PLAC9, PLCB4, PLCG2, PLCH2, PLEKHG1, PLEKHG3, PLEKHM1, PLUT, PLXDC1, PLXND1, POLE, POLN, POLR2A, POLR3G, PPFIA4, PPP1R16B, PPP1R37, PPP3CA, PPP5D1P, PRDM14, PRDX1, PRKCA, PROC, PROM2, PRRX1, PRSS36, PSG11, PSG9, PSMD14, PTCHD3, PTK7, PTPN5, PTPRH, PTPRJ, PTPRS, PXDN, R3HDM1, RAB11A, RAB25, RAB36, RAB3C, RAB3D, RAB40B, RADIL, RADX, RAP1GAP, RAPGEF5, RASA3, RASGRF1, RASGRF2, RASSF2, RBPMS2, RET, RETN, RFWD3, RFX4, RGPD1, RGS7, RHBDL3, RHOH, RIMKLB, RIN3, RMDN1, RNASEH1, RNASEH2B, RNF152, RNF213, RNF216-IT1, RNGTT, RORA, RP1L1, RPH3A, RPH3AL, RPL6, RPRD2, RPS6KA3, RSPH1, RSPO1, RSRC2, RUBCNL, RUFY1, RUFY4, SAFB, SAGE1, SAMD4B, SAMD5, SAMD7, SAMM50, SAR1A, SCML4, SCRG1, SDK2, SEC14L6, SEC22C, SEC24A, SEC24B, SEL1L3, SEPTIN8, SERPINA12, SEZ6, SFMBT1, SGCD, SGIP1, SGK1, SGPP2, SH2B2, SH3BGR, SH3GL1, SIAH3, SIGLEC11, SIK2, SKI, SKIL, SLAMF1, SLC12A8, SLC13A3, SLC13A4, SLC14A2 (PMID 30157460)
- SLC16A5, SLC22A11, SLC24A4, SLC25A26, SLC25A48, SLC27A2, SLC2A10, SLC2A14, SLC2A3, SLC35F4, SLC39A14, SLC43A2, SLC45A4, SLC4A4, SLC51A, SLC5A5, SLC60A1-AS1, SLC6A7, SLC7A10, SLC7A5, SLCO2A1, SMAD6, SMC1B, SMPX, SNX15, SNX24, SNX29P1, SNX29P2, SORBS1, SOX1-OT, SOX5, SPATA21, SPATA45, SPON1, SPTBN4, SREBF2, SRSF12, SSBP2, SSTR5-AS1, ST14, ST3GAL2, ST8SIA1, STAB1, STAB2, STAC, STAG1, STEAP3, STK11, STK31, STK32B, STMN1, STT3B, STUM, SUCLG2-DT, SUGP1, SULT4A1, SVIL2P, SYNGAP1, SYNGR1, SYNGR4, SYNM, SYT9, TACC1, TAF4, TAOK1, TATDN3, TBC1D10A, TBC1D15, TBC1D16, TBC1D3G, TBC1D5, TBCD, TBL1XR1, TBL3, TBXAS1, TCEANC, TCERG1L, TCF25, TCF4, TCN2, TEC, TENM1, TEP1, TESC, TET3, TEX11, TEX14, TEX264, TF, TFCP2, TFDP2, TG, TGIF2-RAB5IF, TKT, TLN1, TLR8, TMBIM1, TMC2, TMEM116, TMEM132C, TMEM163, TMEM177, TMEM178A, TMEM184B, TMEM187, TMEM270, TMEM52B, TMEM61, TMEM92, TMEM97, TMIE, TMPRSS6, TMPRSS9, TNFSF11, TNNT1, TNPO1, TNRC18, TNRC6A, TNS2, TOMM20, TOPAZ1, TOX3, TP53BP2, TPRG1, TRABD2A, TRABD2B, TRAM2, TRIM35, TRIM49, TRIO, TRNP1, TSC2, TSPAN15, TSPAN8, TSPAN9, TSSC4, TTBK2, TTC3, TTC34, TTC39C, TTC7A, TTC9, TTLL2, TTLL5, TTYH2, TUBA3D, TXLNG, UBASH3A, UBE4B, UBXN11 (PMID 30157460)
- UEVLD, UGT2B4, UMODL1, UNC13B, UNC5A, UPF2, USP10, USP6, UTP6, UXS1, VAT1L, VWF, WDR47, WDR62, WDR72, WNK2, WTIP, XKR5, XKR7, XYLB, YARS1, YBX2, YEATS2, YPEL3, YY1, ZAP70, ZBP1, ZBTB32, ZBTB5, ZC3H12D, ZCCHC4, ZDHHC15, ZDHHC19, ZDHHC7, ZNF106, ZNF157, ZNF185, ZNF236, ZNF263, ZNF329, ZNF365, ZNF493, ZNF616, ZNF618, ZNF653, ZNF808, ZNF93 (PMID 30157460)

Aflatoxin B1 affects the methylation of intron:
- ABCB5, ABCC1, ABR, ACER1, ADA2, ADARB2, ADGRA2, AK5, ANK1, ANKRD33B, ANO2, ARHGAP22, ARHGAP23, ARHGEF10, ARMCX4, ASPHD2, ATP12A, ATP6V1B1, ATP8A2, ATP9B, ATRNL1, ATXN1, ATXN2, BAIAP2, BAIAP2L2, BAIAP3, BCAS4, BCOR, BIN3, BMPR2, BTBD9, C2, CACNA1H, CACNA2D3, CACNA2D4, CALN1, CAMTA1, CARMIL1, CBFA2T3, CCDC57, CDH4, CERS4, CETP, CMIP, CNDP1, CNTN1, COL26A1, COL4A1, COL5A1, COMT, CPNE2, CRB1, CRYL1, CSAD, CTBP2, D2HGDH, DCAF4, DENND2A, DGKI, DHRS7B, DIRC3, DLG5, DLGAP2, DMXL1, DNAAF5, DNAH10, DNAH17, DNAH3, DNAH6, DNAJB13, DOCK8, DOCK9, DOP1B, DPYSL5, DSCAML1, DTNB, EBF3, EGFLAM, EHMT1, EIPR1, ELMO1, ENOX1, ENPP2, EPCAM-DT, ERCC5, EVL, F11-AS1, F7, FADS2, FAM107B, FARS2, FBLN1, FBN3, FCGRT, FCHO1, FER1L6, FGF1, FGF14, FHAD1, FHOD3, FNBP1, FOXN3, FRYL, FTX, GATA4, GLDC, GLIS1, GMDS, GNG2, GNG7, GPC5, GPM6A, GPR137B, GPT2, GRID1, GRID2, GRIK4, HDAC4, HIP1, HIVEP3, HOMER2, HPSE2, HSPG2, IL12RB1, IMPDH1, ITGA11, IVD, JAKMIP3, JPH3, KAZN, KCNAB2, KCNJ12, KCNMA1, KCNN3, KCNQ1, KDM2B, KIAA1217, KIAA1549L, KIAA1671, KIF26A, KLHL25, KLHL29, LAMA1, LAMA5, LAMC3, LARGE1, LDLRAD4, LGR6, LHPP, LINC00673 (PMID 30157460)
